Type: protein
Organism: Homo sapiens

Curated causal relations that act on it:
1. ATAT1 (Alpha-tubulin N-acetyltransferase 1) stabilizes [this protein] by acetylation at Lys40 (DGQMPSDkTIGGGDD).
  Evidence (PMID 29703898; in vitro): Alpha-Tubulin acetyltransferase (alphaTAT1) is the major α-tubulin lysine-40 (K40) acetyltransferase in mammals, nematodes, and protozoa, and its activity plays a conserved role in several microtubule-based processes. The tubulin subunits of microtubules are acetylated, and lysine-40 (K40) of the alpha-tubulin subunit has been identified as an important conserved site of microtubule acetylation (6–8). This modification is considered a hallmark of stable, long-lived microtubules
2. Elongator complex (complex: ELP1, ELP6, ELP2, ELP5, ELP4, ELP3) up-regulates the activity of [this protein] by acetylation.
  Evidence (PMID 19185337; Homo sapiens, HEK-293 cell): Elongator Subunits Interact with the Microtubules and Are Required for Proper Acetylation of α-Tubulin.
3. NUMA1 (Nuclear mitotic apparatus protein 1) up-regulates [this protein] by binding.
  Evidence (PMID 11956313; Homo sapiens): Direct binding of numa to tubulin is mediated by a novel sequence motif in the tail domain that bundles and stabilizes microtubules.
4. SETD2 (Histone-lysine N-methyltransferase SETD2) up-regulates the activity of [this protein] by methylation at Lys40 (DGQMPSDkTIGGGDD).
  Evidence (PMID 27518565; Homo sapiens, HEK-293 cell): The histone methyltransferase SET-domain-containing 2 (SETD2), which is responsible for H3 lysine 36 trimethylation (H3K36me3) of histones, also methylates α-tubulin at lysine 40, the same lysine that is marked by acetylation on microtubules. Methylation of microtubules occurs during mitosis and cytokinesis and can be ablated by SETD2 deletion, which causes mitotic spindle and cytokinesis defects, micronuclei, and polyploidy
5. TTL (Tubulin--tyrosine ligase) down-regulates [this protein] by tyrosination.
  Evidence (PMID 22020298; Homo sapiens): Tubulin tyrosine ligase (ttl) adds a c-terminal tyr to __tubulin as part of a tyrosination/detyrosination cycle present in most eukaryotic cells. / ttl inhibits spontaneous tubulin polymerization

Regulated entity: TUBA1B
Identifier: P68363
Protein name: Tubulin alpha-1B chain